Aminooxyacetic Acid
Rattus norvegicus, Comparative Toxicogenomics Database, MeSH D000625

Aminooxyacetic Acid results in decreased activity of protein:
- Gad2, Slc6a12 (PMID 12634427)
- Abat (PMID 3933514)

Interactions in context:
- Aminooxyacetic Acid inhibits the reaction [S-(1,1,2,2-tetrafluoroethyl)cysteine results in decreased activity of DLD protein] (PMID 2360207)
- Aminooxyacetic Acid inhibits the reaction [S-(1,2-dichlorovinyl)cysteine results in decreased activity of DLD protein] (PMID 2360207)
- Aminooxyacetic Acid inhibits the reaction [N-acetyl-S-pentachloro-1,3-butadienylcysteine results in decreased activity of GSR protein] (PMID 2360207)

Effects on cell and tissue processes:
- Aminooxyacetic Acid inhibits the reaction [Cacodylic Acid results in increased cell death], in Cell Line, Liver, Epithelial Cells (PMID 12018983)
- Aminooxyacetic Acid inhibits the reaction [S-(1,2-dichlorovinyl)cysteine results in increased cell death], in Kidney Tubules, Proximal, Cells, Cultured (PMID 7476924)
- Aminooxyacetic Acid promotes the reaction [Acrylonitrile results in decreased cellular metabolic process], in Astrocytes, Cells, Cultured (PMID 33486070)
- [Aminooxyacetic Acid analog co-treated with Trichloroethylene] results in decreased cysteine-S-conjugate beta-lyase activity, in Kidney (PMID 33599830)
- Aminooxyacetic Acid analog results in decreased cysteine-S-conjugate beta-lyase activity, in Kidney (PMID 33599830)
- Aminooxyacetic Acid inhibits the reaction [S-(1,2-dichlorovinyl)cysteine results in increased response to oxidative stress], in Kidney Tubules, Proximal, Cells, Cultured (PMID 7476924)
